Type: complex
Organism: Homo sapiens

Curated causal relations that act on it:
1. H2AC4 (Histone H2A type 1-B/E) is a component of [this complex].
  Evidence (PMID 15776021; Homo sapiens): Variant histone H3.3 is incorporated into nucleosomes by a mechanism that does not require DNA replication and has also been implicated as a potential mediator of epigenetic memory of active transcriptional states. In this study, we have used chromatin immunoprecipitation analysis to show that H3.3 is found mainly at the promoters of transcriptionally active genes.
2. H2BC11 (Histone H2B type 1-J) is a component of [this complex].
  Evidence (PMID 15776021; Homo sapiens): Variant histone H3.3 is incorporated into nucleosomes by a mechanism that does not require DNA replication and has also been implicated as a potential mediator of epigenetic memory of active transcriptional states. In this study, we have used chromatin immunoprecipitation analysis to show that H3.3 is found mainly at the promoters of transcriptionally active genes.
3. H3-3A (Histone H3.3) is a component of [this complex].
  Evidence (PMID 15776021; Homo sapiens): Variant histone H3.3 is incorporated into nucleosomes by a mechanism that does not require DNA replication and has also been implicated as a potential mediator of epigenetic memory of active transcriptional states. In this study, we have used chromatin immunoprecipitation analysis to show that H3.3 is found mainly at the promoters of transcriptionally active genes.
4. H4C1 (Histone H4) is a component of [this complex].
  Evidence (PMID 15776021; Homo sapiens): Variant histone H3.3 is incorporated into nucleosomes by a mechanism that does not require DNA replication and has also been implicated as a potential mediator of epigenetic memory of active transcriptional states. In this study, we have used chromatin immunoprecipitation analysis to show that H3.3 is found mainly at the promoters of transcriptionally active genes.

Regulated entity: Nucleosome_H3.3 variant
Identifier: SIGNOR-C339
Members: H2AC4, H2BC11, H4C1, H3-3A